Pitpna, phosphatidylinositol transfer protein, alpha (Mus musculus)

Lipid-related gene in the LIPID MAPS Proteome Database (LMP000180). Gene ID 18738. UniProt P53810.

Synonyms: Pitpn; vb; vibrator
Alternate names: phosphatidylinositol transfer protein alpha isoform; Pitp alpha; PI-TP-alpha; ptdInsTP alpha; ptdIns transfer protein alpha
Map Location: 11 B5 11 45.92 cM
Disease: Note=Defects in Pitpna are the cause of the vibrator phenotype which is characterized by early-onset progressive action tremor, degeneration of brain stem and spinal cord neurons, and juvenile death. The mutation is due to the insertion of an intracisternal A particle retrotransposon in intron 4 which results in a 5-fold reduction in protein levels. {ECO:0000269 PubMed:9182797}.
Function: Catalyzes the transfer of PtdIns and phosphatidylcholine between membranes.
Similarity: Belongs to the PtdIns transfer protein family. PI transfer class I subfamily. {ECO:0000305}.
Subcellular Location: Cytoplasm.
Reactome pathways: Developmental Biology; Netrin-1 signaling; Role of second messengers in netrin-1 signaling
GO function: lipid binding (ISS); phospholipid binding (ISO)
GO process: transport (IEA)
GO component: cytosol (TAS); extracellular vesicular exosome (IEA); integral component of membrane (ISS)
Domains: Phosphatidylinositol transfer protein; START-like domain